Type: complex
Organism: Homo sapiens

Curated causal relations that act on it:
1. Oxytocin (Oxytocin-neurophysin 1 proprotein) up-regulates [this complex] (indirect).
  Evidence (PMID 33536967; Homo sapiens): OT inhibits corticotropin-releasing factor (CRF) mRNA expression at the hypothalamus, resulting in antistress and anti-anxiety effects  It has been demonstrated that the inhibitory effect of OT on CRF mRNA expression is not a direct one on CRF neurons. GABAergic neurons are present in the surroundings of the PVN (peri-PVN). These GABA-projecting neurons into the PVN inhibits CRF expression via GABAA receptors
2. DGC (complex: DTNB, DMD, LAMA2, NOS1, CAV3, SGCG, SNTA1, SNTB2, SNTB1, DAG1, SGCB, SGCA, SGCD, SNTG1, SNTG2, DTNA) up-regulates the quantity of [this complex] by binding.
  Evidence (PMID 22626542; Homo sapiens, neuron, glial cell): In brain, the DGC is involved in the organisation of GABA(A) receptors (GABA(A)Rs) and aquaporin-4 (AQP4)-containing protein complexes in neurons and glia, respectively. DGC-like complexes function in the postsynaptic clustering and stabilisation of GABAARs in a subset of inhibitory GABAergic synapses.
3. diazepam (chemical) up-regulates the activity of [this complex] by chemical activation.
  Evidence (PMID 18790874; Homo sapiens, central nervous system; brain): The traditional BZ site agonists (GABA-enhancing CNS depressants such as diazepam) are active on the GABAA-Rs containing a gamma2 subunit (Pritchett et al., 1989), a beta subunit, and one of the alpha subunits, alpha1, 2, 3, or 5.
4. gamma-aminobutyric acid (small molecule) up-regulates the activity of [this complex] by chemical activation.
  Evidence (PMID 18790874; Homo sapiens; brain): Gamma-Aminobutyric acid (GABA1), the major inhibitory neurotransmitter in the brain, exerts its action via ionotropic GABAA and metabotropic GABAB receptors. GABAA receptors (GABAA-Rs) are the major inhibitory receptors in the central nervous system (CNS).
5. hydrogencarbonate (small molecule) up-regulates the activity of [this complex] by chemical activation.
  Evidence (PMID 26136660; Homo sapiens, neuron): The raise in the intracellular bicarbonate concentration may augment the depolarizing efflux of bicarbonate upon activation of GABAA receptors; however, both transporters also extrude chloride and thereby increase the gradient for a hyperpolarizing chloride current.
6. GABRA5 (Gamma-aminobutyric acid receptor subunit alpha-5) is a component of [this complex].
  Evidence (PMID 18790874; Homo sapiens, central nervous system; brain, See table 3 for identified complexes): The assembly of GABAA-R as heteropentamers produces complex subtype heterogeneity in structure, which is the major determinant of their pharmacological profile. Evidence is greatly in favor of a pentameric receptor and most GABAA-R subtypes are formed from two copies of a single alpha, two copies of a single beta, and one copy of another subunit, such as gamma, delta, or epsilon.
7. GABRB1 (Gamma-aminobutyric acid receptor subunit beta-1) is a component of [this complex].
  Evidence (PMID 18790874; Homo sapiens; brain, See table 3 for identified complexes): The assembly of GABAA-R as heteropentamers produces complex subtype heterogeneity in structure, which is the major determinant of their pharmacological profile. Evidence is greatly in favor of a pentameric receptor and most GABAA-R subtypes are formed from two copies of a single alpha, two copies of a single beta, and one copy of another subunit, such as gamma, delta, or epsilon.
8. GABRG2 (Gamma-aminobutyric acid receptor subunit gamma-2) is a component of [this complex].
  Evidence (PMID 18790874; Homo sapiens, central nervous system; brain, See table 3 for identified complexes): The assembly of GABAA-R as heteropentamers produces complex subtype heterogeneity in structure, which is the major determinant of their pharmacological profile. Evidence is greatly in favor of a pentameric receptor and most GABAA-R subtypes are formed from two copies of a single alpha, two copies of a single beta, and one copy of another subunit, such as gamma, delta, or epsilon.

Regulated entity: GABA-A (a5-b1-g2) receptor
Identifier: SIGNOR-C335
Members: GABRB1, GABRG2, GABRA5